Left side:
- 1-O-hexadecyl-2-(9Z)-octadecenoyl-sn-glycero-3-phosphocholine [1-O-hexadecyl-2-oleoyl-sn-glycero-3-phosphocholine]: CHEBI:34112; formula C42H84NO7P, charge 0; SMILES CCCCCCCC/C=C\CCCCCCCC(=O)O[C@H](COCCCCCCCCCCCCCCCC)COP(=O)([O-])OCC[N+](C)(C)C
- H2O [water]: CHEBI:15377; formula H2O, charge 0; SMILES O
Right side:
- 1-O-hexadecyl-sn-glycero-3-phosphocholine [lysophosphatidylcholine O-16:0/0:0]: CHEBI:64496; formula C24H52NO6P, charge 0; SMILES CCCCCCCCCCCCCCCCOC[C@@H](O)COP(=O)([O-])OCC[N+](C)(C)C
- (9Z)-octadecenoate [oleate]: CHEBI:30823; formula C18H33O2, charge -1; SMILES CCCCCCCC/C=C\CCCCCCCC(=O)[O-]
- H(+) [hydron]: CHEBI:15378; formula H, charge 1; SMILES [H+]
Reaction SMILES (left to right): CCCCCCCC/C=C\CCCCCCCC(=O)O[C@H](COCCCCCCCCCCCCCCCC)COP(=O)([O-])OCC[N+](C)(C)C.[H]O[H]>>CCCCCCCCCCCCCCCCOC[C@@H](O)COP(=O)([O-])OCC[N+](C)(C)C.CCCCCCCC/C=C\CCCCCCCC(=O)[O-].[H+]
Status: approved, chemically balanced.

Enzymes curated in Swiss-Prot (6 proteins, 6 organisms):
- Rattus norvegicus (Rat): Plb1, Phospholipase B1, membrane-associated (O54728; physiological direction left-to-right; experimental; PMID:9442064)
- Cavia porcellus (Guinea pig): PLB1, Phospholipase B1, membrane-associated (O70320; physiological direction left-to-right; by similarity)
- Homo sapiens (Human): PLB1, Phospholipase B1, membrane-associated (Q6P1J6; physiological direction left-to-right; by similarity)
- Monodelphis domestica (Gray short-tailed opossum): PLB1, Phospholipase B1, membrane-associated (Q06HQ7; physiological direction left-to-right; by similarity)
- Mus musculus (Mouse): Plb1, Phospholipase B1, membrane-associated (Q3TTY0; physiological direction left-to-right; by similarity)
- Oryctolagus cuniculus (Rabbit): PLB1, Phospholipase B1, membrane-associated (Q05017; physiological direction left-to-right; by similarity)

Literature: PMID:9442064

These participants make up RHEA:40915: 1-O-hexadecyl-2-(9Z)-octadecenoyl-sn-glycero-3-phosphocholine + H2O = 1-O-hexadecyl-sn-glycero-3-phosphocholine + (9Z)-octadecenoate + H(+)
Specific form of: a 1-O-alkyl-2-acyl-sn-glycero-3-phosphocholine + H2O = a 1-O-alkyl-sn-glycero-3-phosphocholine + a fatty acid + H(+) (RHEA:36231)
